Tolbutamide
Gallus gallus, Comparative Toxicogenomics Database, MeSH D014044

Tolbutamide results in increased expression of mRNA:
- GYS1, HK1, SLC2A1 (PMID 16087376)

Interactions in context:
- Tolbutamide inhibits the reaction [LEP protein inhibits the reaction [Acetylcholine results in increased secretion of INS protein]] (PMID 12734786)
